EC 5.3.1.20: ribose isomerase (BRENDA)
Reaction: D-ribose = D-ribulose
Class: Isomerases > Intramolecular oxidoreductases > Interconverting aldoses and ketoses, and related compounds
Synonyms: D-Ribose isomerase, D-ribose ketol-isomerase, Isomerase, ribose
BRENDA pathways: degradation of hexoses
KEGG pathways: Fructose and mannose metabolism; Microbial metabolism in diverse environments
MetaCyc pathways: L-rhamnose degradation I

Protein:
- Mycolicibacterium smegmatis, Lactobacillus sp. [Izumori 1976a, Izumori 1975, Izumori 1976b, Elbein 1982, Shukla 1985, Izumori 1980]

Natural substrates and products:
- enzyme of the pentose metabolism; Mycolicibacterium smegmatis [Izumori 1976b]

Substrates and products:
- D-Allose -> ?; Mycolicibacterium smegmatis [Izumori 1975, Elbein 1982]
- D-Lyxose -> ?; Mycolicibacterium smegmatis [Izumori 1975, Elbein 1982]
- D-ribose -> D-ribulose; Mycolicibacterium smegmatis, Lactobacillus sp. [Izumori 1976a, Izumori 1975, Izumori 1976b, Elbein 1982, Shukla 1985]
- L-lyxose -> ?; Mycolicibacterium smegmatis [Izumori 1975, Elbein 1982]
- L-Rhamnose -> L-Rhamnulose; Mycolicibacterium smegmatis [Izumori 1976a, Izumori 1975, Elbein 1982]

Metals and ions:
- Co2+ (divalent cation required, Km: 0.0004 mM); Mycolicibacterium smegmatis [Izumori 1975, Elbein 1982]
- Mg2+ (divalent cation required, Km: 0.018 mM); Mycolicibacterium smegmatis [Izumori 1975, Elbein 1982]
- Mn2+ (divalent cation required for activity, Mn2+ is the best activator, Km: 0.0001 mM); Mycolicibacterium smegmatis [Izumori 1975, Elbein 1982]

Inhibitors (-):
- EDTA; Lactobacillus sp. [Shukla 1985]
- L-arabitol; Mycolicibacterium smegmatis [Izumori 1975]
- ribitol; Mycolicibacterium smegmatis [Izumori 1975]

KM:
- 4 mM for D-ribose; Mycolicibacterium smegmatis [Izumori 1975, Elbein 1982]
- 5.3 mM for L-Lyxose; Mycolicibacterium smegmatis [Izumori 1975, Elbein 1982]

Specific activity:
- 1.84 µmol/min/mg; Mycolicibacterium smegmatis [Izumori 1975]

Source tissue:
- culture condition:D-ribose-induced cell; Mycolicibacterium smegmatis [Izumori 1976a, Izumori 1976b, Izumori 1980]
- culture condition:L-lyxose-induced cell; Mycolicibacterium smegmatis [Izumori 1976b]
- culture condition:L-rhamnose-induced cell; Mycolicibacterium smegmatis [Izumori 1976a, Izumori 1976b]
- culture condition:L-ribose-grown cell; Mycolicibacterium smegmatis [Izumori 1980]

Subunits:
- tetramer (4 * 42000-44000, SDS-PAGE in presence of Mn2+); Mycolicibacterium smegmatis [Izumori 1975, Elbein 1982]

Molecular weight:
- 145000-174000 Da (sedimentation equilibrium analysis); Mycolicibacterium smegmatis [Izumori 1975]

pH optimum:
- 7.5-8.5; Mycolicibacterium smegmatis [Izumori 1975, Elbein 1982]

pH range:
- 6.5-9.5 (pH 6.5: about 45% of maximal activity, pH 9.5: about 55% of maximal activity); Mycolicibacterium smegmatis [Izumori 1975]

Thermal stability:
- 85 °C (60 min, complete loss of activity); Lactobacillus sp. [Shukla 1985]

Stability:
- sensitive to freezing and thawing; Mycolicibacterium smegmatis [Elbein 1982]

Storage:
- 5°C, crystalline enzyme in 44% ammonium sulphate, stable for at least 1 month; Mycolicibacterium smegmatis [Elbein 1982]

References:
[Izumori 1976a] Izumori, K.; Mitchell, M.; Elbein, A.D. Evidence that the isomerization of D-ribose and L-rhamnose is catalyzed by the same enzyme in Mycobacterium smegmatis (1976), J. Bacteriol., 126, 553-555.
[Izumori 1975] Izumori, K.; Rees, A.W.; Elbein, A.D. Purification, crystallization, and properties of D-ribose isomerase from Mycobacterium smegmatis (1975), J. Biol. Chem., 250, 8085-8087.
[Izumori 1976b] Izumori, K.; Yamanaka, K.; Elbein, A.D. Pentose metabolism in Mycobacterium smegmatis: specificity of induction of pentose isomerase (1976), J. Bacteriol., 128, 587-591.
[Elbein 1982] Elbein, A.D.; Izumori, K. D-Ribose isomerase (1982), Methods Enzymol., 89, 547-550.
[Shukla 1985] Shukla, G.L.; Prabhu, K.A. Studies on sugar isomerases of Lactobacillus sp. (1985), J. Basic Microbiol., 25, 273-277.
[Izumori 1980] Izumori, K.; Sugimoto, S.; Kraska, B. Induction of D-ribose isomerase by L-ribose in Mycobacterium smegmatis (1980), Agric. Biol. Chem., 44, 223-225.